MNXR183091: reaction in the MetaNetX namespace

Reaction: GDP (MNXM1103285) + IV2Fuc,III4Fuc-Lc4Cer (MNXM735728) = GDP-L-fucose (MNXM1106004) + IV2Fuc-Lc4Cer (MNXM527566)
Not balanced or not checked.

The same reaction in each source database:
- ModelSEED rxn39627: GDP-L-fucose + IV2Fuc-Lc4Cer = GDP + IV2Fuc,III4Fuc-Lc4Cer
